24 reactions in ModelSEED biochemistry, ordered through shared intermediates.

1. rxn00260 | L-Aspartate:2-oxoglutarate aminotransferase | 2-Oxoglutarate + L-Aspartate <=> L-Glutamate + Oxaloacetate | EC 2.6.1.1; dG'0 1.1 +/- 0.1 kcal/mol (openTECR)
2. rxn03087 | N-Succinyl-L-2,6-diaminoheptanedioate:2-oxoglutarate amino-transferase | 2-Oxoglutarate + N-Succinyl-L-2,6-diaminopimelate <=> L-Glutamate + N-Succinyl-L-2-amino-6-oxopimelate | EC 2.6.1.17; dG'0 0.1 +/- 0.0 kcal/mol (openTECR)
3. rxn03031 | Succinyl-CoA:2,3,4,5-tetrahydropyridine-2,6-dicarboxylate N-succinyltransferase | H2O + Succinyl-CoA + tetrahydrodipicolinate <=> CoA + N-Succinyl-L-2-amino-6-oxopimelate | EC 2.3.1.117
4. rxn00337 | ATP:L-aspartate 4-phosphotransferase | ATP + L-Aspartate <=> ADP + 4-Phospho-L-aspartate | EC 2.7.2.4; dG'0 4.6 +/- 0.0 kcal/mol (openTECR)
5. rxn01643 | L-Aspartate-4-semialdehyde:NADP+ oxidoreductase (phosphorylating) | NADP + Phosphate + L-Aspartate4-semialdehyde <=> NADPH + H+ + 4-Phospho-L-aspartate | EC 1.2.1.11; dG'0 -2.1 +/- 1.0 kcal/mol (openTECR)
6. rxn01300 | ATP:L-homoserine O-phosphotransferase | ATP + L-Homoserine <=> ADP + H+ + O-Phospho-L-homoserine | EC 2.7.1.39
7. rxn01069 | O-phospho-L-homoserine phosphate-lyase (adding water;L-threonine-forming) | H2O + O-Phospho-L-homoserine => Phosphate + L-Threonine | EC 4.2.3.1, 4.2.99.2; dG'0 -6.9 +/- 0.7 kcal/mol (eQuilibrator)
8. rxn01301 | L-Homoserine:NAD+ oxidoreductase | NAD + L-Homoserine <=> NADH + H+ + L-Aspartate4-semialdehyde | EC 1.1.1.3; dG'0 2.8 +/- 0.0 kcal/mol (openTECR)
9. rxn01644 | L-Aspartate-4-semialdehyde hydro-lyase (adding pyruvate and cyclizing) | Pyruvate + L-Aspartate4-semialdehyde => 2 H2O + H+ + Dihydrodipicolinate | EC 4.2.1.52
10. rxn01302 | L-homoserine:NADP+ oxidoreductase | NADP + L-Homoserine <=> NADPH + H+ + L-Aspartate4-semialdehyde | EC 1.1.1.3; dG'0 3.6 +/- 1.1 kcal/mol (openTECR)
11. rxn40037 | L-aspartate-4-semialdehyde hydro-lyase [adding pyruvate and cyclizing; (2S,4S)-4-hydroxy-2,3,4,5-tetrahydrodipicolinate-forming] | Pyruvate + L-Aspartate4-semialdehyde => H2O + H+ + (2S,4S)-4-Hydroxy-2,3,4,5-tetrahydrodipicolinate | EC 4.3.3.7
12. rxn01304 | Succinyl-CoA:L-homoserine O-succinyltransferase | Succinyl-CoA + L-Homoserine => CoA + O-Succinyl-L-homoserine | EC 2.3.1.46
13. rxn15395 | O-Succinyl-L-homoserine succinate-lyase (adding cysteine) | L-Cysteine + O-Succinyl-L-homoserine => Succinate + H+ + L-Cystathionine | EC 2.5.1.48, 4.2.99.9
14. rxn42332 | unnamed reaction | L-Cystathionine <=> Homocysteine + Dehydroalanine
15. rxn00693 | 5-Methyltetrahydrofolate:L-homocysteine S-methyltransferase | Homocysteine + 5-Methyltetrahydrofolate => L-Methionine + Tetrahydrofolate | EC 2.1.1.13
16. rxn01973 | N-Succinyl-LL-2,6-diaminoheptanedioate amidohydrolase | H2O + N-Succinyl-L-2,6-diaminopimelate <=> Succinate + LL-2,6-Diaminopimelate | EC 3.5.1.18
17. rxn01974 | LL-2,6-Diaminoheptanedioate 2-epimerase | LL-2,6-Diaminopimelate <=> meso-2,6-Diaminopimelate | EC 5.1.1.7; dG'0 -0.4 +/- 0.0 kcal/mol (openTECR)
18. rxn00313 | meso-2,6-diaminoheptanedioate carboxy-lyase (L-lysine-forming) | H+ + meso-2,6-Diaminopimelate => CO2 + L-Lysine | EC 4.1.1.20
19. rxn19904 | homoserine dehydrogenase | L-Homoserine + NAD-P-OR-NOP <=> H+ + L-Aspartate4-semialdehyde + NADH-P-OR-NOP | EC 1.1.1.3
20. rxn44123 | unnamed reaction | H2O + tetrahydrodipicolinate + NAD-P-OR-NOP <=> H+ + (2S,4S)-4-Hydroxy-2,3,4,5-tetrahydrodipicolinate + NADH-P-OR-NOP | EC 1.17.1.8
21. rxn44493 | unnamed reaction | NH3 + Pyruvate => H2O + 2-iminopropanoate
22. rxn41492 | unnamed reaction | Dehydroalanine <=> 2-iminopropanoate | dG'0 0.0 +/- 0.0 kcal/mol (eQuilibrator)
23. rxn19900 | tetrahydropteroyltriglutamate methyltransferase | Homocysteine + 5-Methyltetrahydropteroyltri-L-glutamate => L-Methionine + tetrahydropteroyl tri-L-glutamate | EC 2.1.1.14
24. rxn45139 | unnamed reaction | Homocysteine + 5-METHYL-THF-GLU-N <=> L-Methionine + THF-GLU-N | EC 2.1.1.13

These steps belong to the MetaCyc pathway superpathway of L-lysine, L-threonine and L-methionine biosynthesis I.
Classes: Proteinogenic Amino Acid Biosynthesis; Amino Acid Biosynthesis
Contained in: aspartate superpathway
Contains: L-aspartate biosynthesis; L-aspartate degradation I; L-homoserine biosynthesis; L-lysine biosynthesis I; L-methionine biosynthesis I; L-threonine biosynthesis; superpathway of L-homoserine and L-methionine biosynthesis; superpathway of L-methionine biosynthesis (transsulfuration); superpathway of L-threonine biosynthesis